Peptidoglycan recycling in Hydrogenovibrio crunogenus (strain DSM 25203 / XCL-2) (Thiomicrospira crunogena)

Class: Cell wall biogenesis

Member: Anhydro-N-acetylmuramic acid kinase, gene anmK (Tcr_0351), UniProt Q31IS6, EC 2.7.1.170
  1,6-anhydro-N-acetyl-beta-muramate + ATP + H2O = N-acetyl-D-muramate 6-phosphate + ADP + H(+) [RHEA:24952]
  Function: Catalyzes the specific phosphorylation of 1,6-anhydro-N-acetylmuramic acid (anhMurNAc) with the simultaneous cleavage of the 1,6-anhydro ring, generating MurNAc-6-P. Is required for the utilization of anhMurNAc either imported from the medium or derived from its own cell wall murein, and thus plays a role in cell wall recycling.
  Evidence for the pathway: by sequence model
Member: Beta-hexosaminidase, gene nagZ (Tcr_1296), UniProt Q31G32, EC 3.2.1.52
  Hydrolysis of terminal non-reducing N-acetyl-D-hexosamine residues in N-acetyl-beta-D-hexosaminides.
  Location: Cytoplasm
  Function: Plays a role in peptidoglycan recycling by cleaving the terminal beta-1,4-linked N-acetylglucosamine (GlcNAc) from peptide-linked peptidoglycan fragments, giving rise to free GlcNAc, anhydro-N-acetylmuramic acid and anhydro-N-acetylmuramic acid-linked peptides.
  Evidence for the pathway: by sequence model
